YAP/TAZ activity is tightly regulated—Hippo signaling and beyond
The YAP/TAZ Pathway in Osteogenesis and Bone Sarcoma Pathogenesis. Heinrich Kovar, et al. Cells. 2020 Apr;9(4):972. PMC7227004, F1

YAP/TAZ activity is tightly regulated—Hippo signaling and beyond. YAP/TAZ subcellular localization and transcriptional co-activator activity in specific contexts are mainly regulated by phosphorylation events. When core Hippo kinases are active (“on”), YAP/TAZ inactivating Ser-phosphorylation events promote cytoplasmic retention and/or degradation, whereas an inactive Hippo kinase cascade (“off”) and Tyr-phosphorylation results in their nuclear accumulation. YAP/TAZ act as prominent links between and integrators of several other signal pathways, such as Notch, GPCR, Wnt, BMP or TGFβ signaling, to name only a few well-studied examples.

Candidate Homo sapiens genes, from OCR of the figure and alias matching: MST1, SAV1, LATS1, LATS2, EGFR, RUNX3, RUNX2, CBFB, EGR1, ERBB4
